Organism: Pseudomonas aeruginosa PAO1
Location: Cytoplasmic
General function: ethanol oxidation, ethanol oxidation, tricarboxylic acid cycle
Specific function: malate dehydrogenase (quinone) activity, malate dehydrogenase (quinone) activity

Reactions
( S)-malate [in] + an electron-transfer quinone [membrane] => oxaloacetate [in] + an electron-transfer quinol [membrane]
an electron-transfer quinone [membrane] + 2 H +[in] + 2 e -[membrane] => an electron-transfer quinol [membrane]
oxaloacetate [in] + 2 H +[in] + 2 e -[membrane] => ( S)-malate [in]
(S)-malate[in] + an electron-transfer quinone[membrane] => oxaloacetate[in] + an electron-transfer quinol[membrane]
an electron-transfer quinone[membrane] + 2 H+[in] + 2 e-[membrane] => an electron-transfer quinol[membrane]
oxaloacetate[in] + 2 H+[in] + 2 e-[membrane] => (S)-malate[in]
(S)-malate + Menaquinones => oxaloacetate + Menaquinols

Gene Ontology
Function: malate dehydrogenase (quinone) activity; malate dehydrogenase (quinone) activity
Process: ethanol oxidation; ethanol oxidation; tricarboxylic acid cycle

Protein: malate:quinone oxidoreductase malate dehydrogenase (mqoB, PA4640)